# MAP2K3 (mitogen-activated protein kinase kinase 3)

Organism: Homo sapiens
Source: iPTMnet

Substrates (phosphorylation sites) (4):
- MAPK13 (mitogen-activated protein kinase 13): T180 (neXtProt); Y182 (neXtProt); T180 (UniProt); Y182 (UniProt); PMID 9790884, 9374491
- MAPK12 (mitogen-activated protein kinase 12): T183 (HPRD); T183 (neXtProt); Y185 (neXtProt); PMID 11062067
- MAPK14 (mitogen-activated protein kinase 14): T180 (HPRD); T180 (neXtProt); Y182 (neXtProt); T180 (SIGNOR); Y182 (SIGNOR); T180 (UniProt); Y182 (UniProt); PMID 17322306, 18669648, 18691976, 18767875, 19651622, 20068231, 7839144, 8622669
- MAPK11 (mitogen-activated protein kinase 11): T180 (UniProt); Y182 (UniProt); PMID 15356147
